Pathway figure: Apoptotic cell recognition receptors and scavenger receptors
Paper: Apoptotic cell recognition receptors and scavenger receptors. Kristen K. Penberthy, et al. Immunol Rev. ;269(1):44-59. PMC4685734, F5
Text mining of the figure suggests these Homo sapiens genes: LRP1, MEGF10, RHOG, RAC2, RAC1, RHOA, VAV1

Caption: Apoptotic cell engulfment via integrins, BAI1 and CED-1 homologs utilize Rac1 to facilitate actin re-arrangement. The integrin pathway and CED-1 pathway can elicit ELMO/Dock180 activation via cooperation and via CrkII. Complement receptor mediated phagocytosis relies on RhoA activation. This pathway inhibits other engulfment pathways by activating Rho kinase (ROCK). RhoG promotes activity of multiple engulfment pathways. Dashed arrows indicate indirect or less clearly defined interaction (s).
